Pathway: L-lysine biosynthesis via DAP pathway
Organism: Mannheimia succiniciproducens (strain KCTC 0769BP / MBEL55E)

Class: Amino-acid biosynthesis

Sub-pathway: (S)-tetrahydrodipicolinate from L-aspartate
Step 4 of 4: 4-hydroxy-tetrahydrodipicolinate reductase, gene dapB (MS0971), UniProt Q65TY2, EC 1.17.1.8
  (S)-2,3,4,5-tetrahydrodipicolinate + NAD(+) + H2O = (2S,4S)-4-hydroxy-2,3,4,5-tetrahydrodipicolinate + NADH + H(+) [RHEA:35323]
  (S)-2,3,4,5-tetrahydrodipicolinate + NADP(+) + H2O = (2S,4S)-4-hydroxy-2,3,4,5-tetrahydrodipicolinate + NADPH + H(+) [RHEA:35331]
  Location: Cytoplasm
  Evidence for the pathway: by sequence model

Sub-pathway: LL-2,6-diaminopimelate from (S)-tetrahydrodipicolinate (succinylase route)
Step 1 of 3: 2,3,4,5-tetrahydropyridine-2,6-dicarboxylate N-succinyltransferase, gene dapD (MS1177), UniProt Q65TC6, EC 2.3.1.117
  (S)-2,3,4,5-tetrahydrodipicolinate + succinyl-CoA + H2O = (S)-2-succinylamino-6-oxoheptanedioate + CoA [RHEA:17325]
  Location: Cytoplasm
  Evidence for the pathway: by sequence model
Step 3 of 3: Succinyl-diaminopimelate desuccinylase, gene dapE (MS0674), UniProt Q65US9, EC 3.5.1.18
  N-succinyl-(2S,6S)-2,6-diaminopimelate + H2O = (2S,6S)-2,6-diaminopimelate + succinate [RHEA:22608]
  Cofactors: Zn(2+), Co(2+)
  Function: Catalyzes the hydrolysis of N-succinyl-L,L-diaminopimelic acid (SDAP), forming succinate and LL-2,6-diaminopimelate (DAP), an intermediate involved in the bacterial biosynthesis of lysine and meso-diaminopimelic acid, an essential component of bacterial cell walls.
  Evidence for the pathway: by sequence model

Sub-pathway: DL-2,6-diaminopimelate from LL-2,6-diaminopimelate
Step 1 of 1: Diaminopimelate epimerase, gene dapF (MS1784), UniProt Q65RL9, EC 5.1.1.7
  (2S,6S)-2,6-diaminopimelate = meso-2,6-diaminopimelate [RHEA:15393]
  Location: Cytoplasm
  Function: Catalyzes the stereoinversion of LL-2,6-diaminopimelate (L,L-DAP) to meso-diaminopimelate (meso-DAP), a precursor of L-lysine and an essential component of the bacterial peptidoglycan.
  Evidence for the pathway: by sequence model
